# Embryo
Organism: Homo sapiens
Source: PanglaoDB, organ

Members (55):
ACKR2, ADAM19, ASCL2, BCL11A, CD4, CDH1, CDX2, CGB8, CLDN6, CLDN7, CRIPTO, CRMP1, CXCL12, CYP24A1, DLX3, DPYSL5, ELF5, EPCAM, ERAS, ERVFRD-1, ETV2, FOXO4, GCM1, HAND1, HLA-G, HOPX, IGF2, INA, INHBA, ISG20, KRT7, LEF1, LIF, MFAP2, MLANA, NANOG, O35622, PARP1, PERP, PHLDA2, POU5F1, PTHLH, S100P, SERPINE1, SIGLEC6, SIRT1, SLC35D3, SOX11, STAR, TAL1
TBXT, TFAP2C, TFEB, TNFRSF9, TTPA